Text mining of the figure suggests these Homo sapiens genes: GHSR, PDK1, PTEN, IRS1, PDK2

Caption: Proposed GHSR induced mechanism of signal transduction in relation to the IR. Here, the possible GHSR-induced molecules are shown to exert their effects by activating or inhibiting several signalling pathways. More importantly, it has been proposed that the inhibiting mechanism of AKT kinase by ghrelin is responsible for the disassociation of the IRS1-PI3K-AKT pathway. Taken in part from Murata et al. [].
Paper: The Biased G-Protein-Coupled Receptor Agonism Bridges the Gap between the Insulin Receptor and the Metabolic Syndrome. Iryna Liauchonak, et al. Int J Mol Sci. 2018 Feb;19(2):575. PMC5855797, Figure 6
Pathway figure: Signal transduction in relation to the IR
